Nirmatrelvir (JAN/USAN)
KEGG drug D12244
Also called: PF-07321332

[Properties]
  Formula: C23H32F3N5O4
  Exact mass: 499.2406
  Mol weight: 499.53

[Efficacy]
  Antiviral

[Targets]
  SARS coronavirus 3C-like proteinase

[Pathways of the targets]
  Viral genome structure (ko03230)
  Coronavirus disease - COVID-19 (ko05171)

[Class]
  Antiviral
  DG03174  Anti-SARS-CoV-2 agent
  DG03347  COVID 3CL protease inhibitor

[Classification]
  Drug groups > Antiviral > DG03174  Anti-SARS-CoV-2 agent > DG03347  COVID 3CL protease inhibitor
  Antimicrobials > Antivirals > Polyprotein cleavage inhibitor > SARS-CoV 3C protease inhibitor

[Comment]
  Treatment of SARS-CoV-2 infection
  Product (mixture): D12269<JP/US>

[Cross-references]
  CAS: 2628280-40-8
  PubChem: 497620657
  PDB-CCD: ZGW[PDBj]
